glyceraldehyde-3-phosphate dehydrogenase (phosphorylating)
Rhea reaction RHEA:10300 (part 1 of 2)

Enzyme classification: EC 1.2.1.12, glyceraldehyde-3-phosphate dehydrogenase (phosphorylating); EC 1.2.1.59, glyceraldehyde-3-phosphate dehydrogenase (NAD(P)(+)) (phosphorylating)
Equation: D-glyceraldehyde 3-phosphate + phosphate + NAD(+) = (2R)-3-phospho-glyceroyl phosphate + NADH + H(+)
Participants:
- D-glyceraldehyde 3-phosphate [D-glyceraldehyde 3-phosphate(2−)]: CHEBI:59776; formula C3H5O6P, charge -2; SMILES O=C[C@H](O)COP(=O)([O-])[O-]
- phosphate [hydrogenphosphate]: CHEBI:43474; formula HO4P, charge -2; SMILES O=P([O-])([O-])O
- NAD(+) [NAD(1−)]: CHEBI:57540; formula C21H26N7O14P2, charge -1; SMILES NC(=O)c1ccc[n+]([C@@H]2O[C@H](COP(=O)([O-])OP(=O)([O-])OC[C@H]3O[C@@H](n4cnc5c(N)ncnc54)[C@H](O)[C@@H]3O)[C@@H](O)[C@H]2O)c1
- (2R)-3-phospho-glyceroyl phosphate [3-phosphonato-D-glyceroyl phosphate(4−)]: CHEBI:57604; formula C3H4O10P2, charge -4; SMILES O=C(OP(=O)([O-])[O-])[C@H](O)COP(=O)([O-])[O-]
- NADH [NADH(2−)]: CHEBI:57945; formula C21H27N7O14P2, charge -2; SMILES NC(=O)C1=CN([C@@H]2O[C@H](COP(=O)([O-])OP(=O)([O-])OC[C@H]3O[C@@H](n4cnc5c(N)ncnc54)[C@H](O)[C@@H]3O)[C@@H](O)[C@H]2O)C=CC1
- H(+) [hydron]: CHEBI:15378; formula H, charge 1; SMILES [H+]
Reaction SMILES (left to right): [H]C(=O)[C@H](O)COP(=O)([O-])[O-].O=P([O-])([O-])O.NC(=O)C1=CC=C[N+]([C@@H]2O[C@H](COP(=O)([O-])OP(=O)([O-])OC[C@H]3O[C@@H](N4C=NC5=C4N=CN=C5N)[C@H](O)[C@@H]3O)[C@@H](O)[C@H]2O)=C1>>O=C(OP(=O)([O-])[O-])[C@H](O)COP(=O)([O-])[O-].NC(=O)C1=CN([C@@H]2O[C@H](COP(=O)([O-])OP(=O)([O-])OC[C@H]3O[C@@H](N4C=NC5=C4N=CN=C5N)[C@H](O)[C@@H]3O)[C@@H](O)[C@H]2O)C=CC1.[H+]
Status: approved, chemically balanced.
Gene Ontology function: GO:0004365 glyceraldehyde-3-phosphate dehydrogenase (NAD+) (phosphorylating) activity
Cross-references: Reactome R-HSA-70449.5; Reactome R-HSA-70482.6; MetaCyc GAPDHSYNEC-RXN; EcoCyc GAPOXNPHOSPHN-RXN; MetaCyc GAPOXNPHOSPHN-RXN; KEGG R01061

Enzymes curated in Swiss-Prot (318 proteins, 264 organisms):
- Arabidopsis thaliana (Mouse-ear cress): GAPC1, Glyceraldehyde-3-phosphate dehydrogenase GAPC1, cytosolic (P25858; experimental; PMID:18298409); GAPCP2, Glyceraldehyde-3-phosphate dehydrogenase GAPCP2, chloroplastic (Q5E924; by sequence model); GAPC2, Glyceraldehyde-3-phosphate dehydrogenase GAPC2, cytosolic (Q9FX54; experimental; PMID:18298409); GAPCP1, Glyceraldehyde-3-phosphate dehydrogenase GAPCP1, chloroplastic (Q9SAJ6; by sequence model)
- Aspergillus oryzae (strain ATCC 42149 / RIB 40) (Yellow koji mold): hepG, Glyceraldehyde-3-phosphate dehydrogenase B (Q2U0J7; physiological direction left-to-right; experimental; PMID:30466366); gpdA, Glyceraldehyde-3-phosphate dehydrogenase (Q9HGY7; by sequence model)
- Bacillus subtilis (strain 168): gapB, Glyceraldehyde-3-phosphate dehydrogenase 2 (O34425; experimental; PMID:10799476); gapA, Glyceraldehyde-3-phosphate dehydrogenase 1 (P09124; experimental; PMID:10799476)
- Escherichia coli (strain K12): gapA, Glyceraldehyde-3-phosphate dehydrogenase A (P0A9B2; experimental; PMID:2659073)
- Homo sapiens (Human): GAPDHS, Glyceraldehyde-3-phosphate dehydrogenase, testis-specific (O14556; physiological direction left-to-right and right-to-left; by sequence model); GAPDH, Glyceraldehyde-3-phosphate dehydrogenase (P04406; physiological direction left-to-right and right-to-left; experimental; PMID:3170585)
- Kluyveromyces marxianus (Yeast) (Candida kefyr): GAP1, Glyceraldehyde-3-phosphate dehydrogenase 1 (P84998; experimental; PMID:7668042); GAP3, Glyceraldehyde-3-phosphate dehydrogenase 3 (P84999; experimental; PMID:7668042); GAP2, Glyceraldehyde-3-phosphate dehydrogenase 2 (Q01077; by sequence model)
- Mus musculus (Mouse): Gapdh, Glyceraldehyde-3-phosphate dehydrogenase (P16858; physiological direction left-to-right and right-to-left; experimental; PMID:19903941); Gapdhs, Glyceraldehyde-3-phosphate dehydrogenase, testis-specific (Q64467; physiological direction left-to-right and right-to-left; by sequence model)
- Mycobacterium tuberculosis (strain ATCC 25618 / H37Rv): gap, Glyceraldehyde-3-phosphate dehydrogenase (P9WN83; experimental; PMID:24161676)
- Pyrococcus woesei: gap, Glyceraldehyde-3-phosphate dehydrogenase (P61880; experimental; PMID:2165475)
- Saccharomyces cerevisiae (strain ATCC 204508 / S288c) (Baker's yeast): TDH2, Glyceraldehyde-3-phosphate dehydrogenase 2 (P00358; physiological direction left-to-right; experimental; PMID:3905788); TDH3, Glyceraldehyde-3-phosphate dehydrogenase 3 (P00359; physiological direction left-to-right; experimental; PMID:3905788); TDH1, Glyceraldehyde-3-phosphate dehydrogenase 1 (P00360; physiological direction left-to-right; experimental; PMID:3905788)
- Staphylococcus aureus (strain MRSA252): gapA2, Glyceraldehyde-3-phosphate dehydrogenase 2 (Q6GG19; by similarity); gapA1, Glyceraldehyde-3-phosphate dehydrogenase 1 (Q6GIL8; experimental; PMID:20620151)
- Streptomyces arenae: gap2, Glyceraldehyde-3-phosphate dehydrogenase 2 (E3VWI2; experimental; PMID:6822480); gap1, Glyceraldehyde-3-phosphate dehydrogenase 1 (P54226; experimental; PMID:6822480)
- Streptomyces avermitilis (strain ATCC 31267 / DSM 46492 / JCM 5070 / NBRC 14893 / NCIMB 12804 / NRRL 8165 / MA-4680): gap2, Glyceraldehyde-3-phosphate dehydrogenase 2 (Q829W3; experimental; PMID:16681390); gap1, Glyceraldehyde-3-phosphate dehydrogenase 1 (Q82IZ2; experimental; PMID:16681390)
- Synechocystis sp. (strain ATCC 27184 / PCC 6803 / Kazusa): gap1, Glyceraldehyde-3-phosphate dehydrogenase 1 (P49433; by similarity); gap2, Glyceraldehyde-3-phosphate dehydrogenase 2 (P80505; experimental; PMID:9226260)
- Thermotoga maritima (strain ATCC 43589 / DSM 3109 / JCM 10099 / NBRC 100826 / MSB8): gap, Glyceraldehyde-3-phosphate dehydrogenase (P17721; experimental; PMID:2271518, PMID:8508805)
- Aeropyrum pernix (strain ATCC 700893 / DSM 11879 / JCM 9820 / NBRC 100138 / K1): gap, Glyceraldehyde-3-phosphate dehydrogenase (Q9YFS9)
- Agaricus bisporus (White button mushroom): gpd1, Glyceraldehyde-3-phosphate dehydrogenase 1 (P32635; by sequence model); gpd2, Glyceraldehyde-3-phosphate dehydrogenase 2 (P32636; by sequence model)
- Ajellomyces capsulatus (Darling's disease fungus) (Histoplasma capsulatum): GPD, Glyceraldehyde-3-phosphate dehydrogenase (Q9HFX1; by sequence model)
- Amanita muscaria (Fly agaric) (Agaricus muscarius): GPD, Glyceraldehyde-3-phosphate dehydrogenase (P55071; by sequence model)
- Antirrhinum majus (Garden snapdragon): GAPC, Glyceraldehyde-3-phosphate dehydrogenase, cytosolic (P25861; by sequence model)
- Aquifex aeolicus (strain VF5): gap, Glyceraldehyde-3-phosphate dehydrogenase (O67161; by similarity)
- Archaeoglobus fulgidus (strain ATCC 49558 / DSM 4304 / JCM 9628 / NBRC 100126 / VC-16): gap, Glyceraldehyde-3-phosphate dehydrogenase (O28542)
- Aspergillus nidulans (strain FGSC A4 / ATCC 38163 / CBS 112.46 / NRRL 194 / M139) (Emericella nidulans): gpdA, Glyceraldehyde-3-phosphate dehydrogenase (P20445; by sequence model)
- Aspergillus niger: gpdA, Glyceraldehyde-3-phosphate dehydrogenase (Q12552; by sequence model)
- Atlantibacter hermannii (Escherichia hermannii): gap, Glyceraldehyde-3-phosphate dehydrogenase (P24750; by similarity)
- Atriplex nummularia (Old man saltbush) (Atriplex johnstonii): Glyceraldehyde-3-phosphate dehydrogenase (P34783; by sequence model)
- Bacillus cereus: gap2, Glyceraldehyde-3-phosphate dehydrogenase 2 (P83077; by similarity); gap1, Glyceraldehyde-3-phosphate dehydrogenase 1 (Q4MQ58; by similarity)
- Bacteroides fragilis (strain YCH46): gap, Glyceraldehyde-3-phosphate dehydrogenase (Q59199; by similarity)
- Blumeria hordei (Barley powdery mildew) (Blumeria graminis f. sp. hordei): GPD, Glyceraldehyde-3-phosphate dehydrogenase (Q00640; by sequence model)
- Boletus edulis (King bolete): GPD, Glyceraldehyde-3-phosphate dehydrogenase (Q00301; by sequence model)
- Borrelia hermsii: gap, Glyceraldehyde-3-phosphate dehydrogenase (P46796; by similarity)
- Borreliella burgdorferi (strain ATCC 35210 / DSM 4680 / CIP 102532 / B31) (Borrelia burgdorferi): gap, Glyceraldehyde-3-phosphate dehydrogenase (P46795; by similarity)
- Bos taurus (Bovine): GAPDH, Glyceraldehyde-3-phosphate dehydrogenase (P10096; physiological direction left-to-right and right-to-left; by sequence model); GAPDHS, Glyceraldehyde-3-phosphate dehydrogenase, testis-specific (Q2KJE5; physiological direction left-to-right and right-to-left; by sequence model)
- Brugia malayi (Filarial nematode worm): G3PD, Glyceraldehyde-3-phosphate dehydrogenase (P48812; by sequence model)
- Buchnera aphidicola subsp. Acyrthosiphon pisum (strain APS) (Acyrthosiphon pisum symbiotic bacterium): gapA, Glyceraldehyde-3-phosphate dehydrogenase (P57384; by similarity)
- Buchnera aphidicola subsp. Baizongia pistaciae (strain Bp): gapA, Glyceraldehyde-3-phosphate dehydrogenase (Q89AK1; by similarity)
- Buchnera aphidicola subsp. Schizaphis graminum (strain Sg): gapA, Glyceraldehyde-3-phosphate dehydrogenase (Q07234; by similarity)
- Caenorhabditis briggsae: CBG14137, Glyceraldehyde-3-phosphate dehydrogenase 2 (P32809; by sequence model); CBG14136, Glyceraldehyde-3-phosphate dehydrogenase 3.1 (P32810; by sequence model)
- Caenorhabditis elegans: gpd-1, Glyceraldehyde-3-phosphate dehydrogenase 1 (P04970; by sequence model); gpd-2, Glyceraldehyde-3-phosphate dehydrogenase 2 (P17329; by sequence model); gpd-3, Glyceraldehyde-3-phosphate dehydrogenase 3 (P17330; by sequence model); gpd-4, Glyceraldehyde-3-phosphate dehydrogenase 4 (P17331; by sequence model)
- Candida albicans (strain WO-1) (Yeast): TDH1, Glyceraldehyde-3-phosphate dehydrogenase (Q92211; by sequence model)
- Candida glabrata (strain ATCC 2001 / BCRC 20586 / JCM 3761 / NBRC 0622 / NRRL Y-65 / CBS 138) (Yeast) (Nakaseomyces glabratus): GPD1, Glyceraldehyde-3-phosphate dehydrogenase 1 (Q6FPW3; by sequence model); GPD2, Glyceraldehyde-3-phosphate dehydrogenase 2 (Q6FSM4; by sequence model)
- Canis lupus familiaris (Dog) (Canis familiaris): GAPDH, Glyceraldehyde-3-phosphate dehydrogenase (Q28259; physiological direction left-to-right and right-to-left; by sequence model)
- Cavia porcellus (Guinea pig): GAPDH, Glyceraldehyde-3-phosphate dehydrogenase (P70685; physiological direction left-to-right and right-to-left; by sequence model)
- Cereibacter sphaeroides (Rhodobacter sphaeroides): gapB, Glyceraldehyde-3-phosphate dehydrogenase (P29272; by similarity)
- Chattonella marina var. antiqua (Red tide flagellate) (Chattonella antiqua): Glyceraldehyde-3-phosphate dehydrogenase (C0HLQ6; by similarity)
- Chlamydia muridarum (strain MoPn / Nigg): gap, Glyceraldehyde-3-phosphate dehydrogenase (Q9PJN6; by similarity)
- Chlamydia pneumoniae (Chlamydophila pneumoniae): gap, Glyceraldehyde-3-phosphate dehydrogenase (Q9Z7T0; by similarity)
- Chlamydia trachomatis serovar D (strain ATCC VR-885 / DSM 19411 / UW-3/Cx): gap, Glyceraldehyde-3-phosphate dehydrogenase (P0CE13; by similarity)
- Chlamydia trachomatis serovar L2 (strain ATCC VR-902B / DSM 19102 / 434/Bu): gap, Glyceraldehyde-3-phosphate dehydrogenase (B0B879; by similarity)
- Chlamydomonas reinhardtii (Chlamydomonas smithii): GAPC, Glyceraldehyde-3-phosphate dehydrogenase, cytosolic (P49644; by sequence model)
- Chondrus crispus (Carrageen Irish moss) (Polymorpha crispa): GAPC, Glyceraldehyde-3-phosphate dehydrogenase, cytosolic (P34920; by sequence model)
- Citrobacter freundii: gap, Glyceraldehyde-3-phosphate dehydrogenase (P24748; by similarity)
- Claviceps purpurea (strain 20.1) (Ergot fungus) (Sphacelia segetum): GPD-1, Glyceraldehyde-3-phosphate dehydrogenase (Q00584; by sequence model)
- Clostridium acetobutylicum (strain ATCC 824 / DSM 792 / JCM 1419 / IAM 19013 / LMG 5710 / NBRC 13948 / NRRL B-527 / VKM B-1787 / 2291 / W): gap, Glyceraldehyde-3-phosphate dehydrogenase (O52631; by similarity)
- Clostridium pasteurianum: gap, Glyceraldehyde-3-phosphate dehydrogenase (Q59309; by similarity)
- Coccidioides immitis (strain RS) (Valley fever fungus): GPD, Glyceraldehyde-3-phosphate dehydrogenase (Q1DTF9; by sequence model)
- Coccidioides posadasii (strain C735) (Valley fever fungus): GPD, Glyceraldehyde-3-phosphate dehydrogenase (Q8J1H3; by sequence model)
- Cochliobolus heterostrophus (Southern corn leaf blight fungus) (Bipolaris maydis): GPD1, Glyceraldehyde-3-phosphate dehydrogenase (P29497; by sequence model)
- Cochliobolus lunatus (Filamentous fungus) (Curvularia lunata): GPD, Glyceraldehyde-3-phosphate dehydrogenase (P28844; by sequence model)
- Colletotrichum gloeosporioides (Anthracnose fungus) (Glomerella cingulata): GPDA, Glyceraldehyde-3-phosphate dehydrogenase (P35143; by sequence model)
- Colletotrichum lindemuthianum (Bean anthracnose fungus) (Glomerella lindemuthiana): GPDA, Glyceraldehyde-3-phosphate dehydrogenase (P54117; by sequence model)
- Columba livia (Rock dove): GAPDH, Glyceraldehyde-3-phosphate dehydrogenase (O57479; physiological direction left-to-right and right-to-left; by sequence model)
- Corynebacterium glutamicum (strain ATCC 13032 / DSM 20300 / JCM 1318 / BCRC 11384 / CCUG 27702 / LMG 3730 / NBRC 12168 / NCIMB 10025 / NRRL B-2784 / 534): gap, Glyceraldehyde-3-phosphate dehydrogenase (Q01651; by similarity)
- Coturnix japonica (Japanese quail) (Coturnix coturnix japonica): GAPDH, Glyceraldehyde-3-phosphate dehydrogenase (Q05025; physiological direction left-to-right and right-to-left; by sequence model)
- Craterostigma plantagineum (Blue gem) (Torenia plantagineum): GAPC, Glyceraldehyde-3-phosphate dehydrogenase, cytosolic (Q42671; by sequence model)
- Cricetulus griseus (Chinese hamster) (Cricetulus barabensis griseus): GAPDH, Glyceraldehyde-3-phosphate dehydrogenase (P17244; physiological direction left-to-right and right-to-left; by sequence model)
- Crithidia fasciculata: GAPDG, Glyceraldehyde-3-phosphate dehydrogenase, glycosomal (O96423; by sequence model)
- Cryphonectria parasitica (Chestnut blight fungus) (Endothia parasitica): Glyceraldehyde-3-phosphate dehydrogenase (P19089; by sequence model)
- Cryptococcus deneoformans (strain B-3501A) (Cryptococcus neoformans var. neoformans serotype D): GPD, Glyceraldehyde-3-phosphate dehydrogenase (P0CN75; by sequence model)
- Cryptococcus deneoformans (strain JEC21 / ATCC MYA-565) (Cryptococcus neoformans var. neoformans serotype D): GPD, Glyceraldehyde-3-phosphate dehydrogenase (P0CN74; by sequence model)
- Cupriavidus necator (strain ATCC 17699 / DSM 428 / KCTC 22496 / NCIMB 10442 / H16 / Stanier 337) (Ralstonia eutropha): cbbGC, Glyceraldehyde-3-phosphate dehydrogenase, chromosomal (P50321; by similarity); cbbGP, Glyceraldehyde-3-phosphate dehydrogenase, plasmid (P50322; by similarity)
- Cutaneotrichosporon curvatum (Oleaginous yeast) (Cryptococcus curvatus): GPD, Glyceraldehyde-3-phosphate dehydrogenase (Q9Y796; by sequence model)
- Danio rerio (Zebrafish) (Brachydanio rerio): gapdh-2, Glyceraldehyde-3-phosphate dehydrogenase 2 (Q5MJ86; physiological direction left-to-right and right-to-left; by sequence model); gapdh, Glyceraldehyde-3-phosphate dehydrogenase (Q5XJ10; physiological direction left-to-right and right-to-left; by sequence model)
- Debaryomyces hansenii (strain ATCC 36239 / CBS 767 / BCRC 21394 / JCM 1990 / NBRC 0083 / IGC 2968) (Yeast) (Torulaspora hansenii): GPD, Glyceraldehyde-3-phosphate dehydrogenase (Q6BMK0; by sequence model)
- Dianthus caryophyllus (Carnation) (Clove pink): GAPC, Glyceraldehyde-3-phosphate dehydrogenase, cytosolic (P34921; by sequence model)
- Dictyostelium discoideum (Social amoeba): gpdA, Glyceraldehyde-3-phosphate dehydrogenase (Q94469; by sequence model)
- Drosophila hydei (Fruit fly): Gapdh1, Glyceraldehyde-3-phosphate dehydrogenase (Q01597; by sequence model)
- Drosophila melanogaster (Fruit fly): Gapdh1, Glyceraldehyde-3-phosphate dehydrogenase 1 (P07486; by sequence model); Gapdh2, Glyceraldehyde-3-phosphate dehydrogenase 2 (P07487; by sequence model)
- Drosophila pseudoobscura pseudoobscura (Fruit fly): Gapdh2, Glyceraldehyde-3-phosphate dehydrogenase 2 (O44104; by sequence model)
- Drosophila subobscura (Fruit fly): Gapdh2, Glyceraldehyde-3-phosphate dehydrogenase 2 (O44105; by sequence model)
- Echinococcus multilocularis (Fox tapeworm): Glyceraldehyde-3-phosphate dehydrogenase (Q27652; by sequence model)
- Eremothecium gossypii (strain ATCC 10895 / CBS 109.51 / FGSC 9923 / NRRL Y-1056) (Yeast) (Ashbya gossypii): GPD, Glyceraldehyde-3-phosphate dehydrogenase (Q757I2; by sequence model)
- Escherichia coli O157:H7: gapA, Glyceraldehyde-3-phosphate dehydrogenase A (P0A9B4; by similarity); gapC, Glyceraldehyde-3-phosphate dehydrogenase C (P58072; by similarity)
- Escherichia coli O6:H1 (strain CFT073 / ATCC 700928 / UPEC): gapA, Glyceraldehyde-3-phosphate dehydrogenase (P0A9B3; by similarity)
- Escherichia fergusonii: gapA, Glyceraldehyde-3-phosphate dehydrogenase (P0C8Z1; by similarity)
- Escherichia fergusonii (strain ATCC 35469 / DSM 13698 / CCUG 18766 / IAM 14443 / JCM 21226 / LMG 7866 / NBRC 102419 / NCTC 12128 / CDC 0568-73): gapA, Glyceraldehyde-3-phosphate dehydrogenase (B7LQ20; by similarity)
- Felis catus (Cat) (Felis silvestris catus): GAPDH, Glyceraldehyde-3-phosphate dehydrogenase (Q9N2D5; physiological direction left-to-right and right-to-left; by sequence model)
- Gallus gallus (Chicken): GAPDH, Glyceraldehyde-3-phosphate dehydrogenase (P00356; physiological direction left-to-right and right-to-left; by sequence model)
- Geobacillus stearothermophilus (Bacillus stearothermophilus): gap, Glyceraldehyde-3-phosphate dehydrogenase (P00362; by similarity)
- Giardia intestinalis (Giardia lamblia): GAP1, Glyceraldehyde-3-phosphate dehydrogenase 1 (P53429; by sequence model)
- Ginkgo biloba (Ginkgo) (Maidenhair tree): Glyceraldehyde-3-phosphate dehydrogenase, cytosolic (Q39769; by sequence model)
- Globodera rostochiensis (Golden nematode worm) (Heterodera rostochiensis): GPD-1, Glyceraldehyde-3-phosphate dehydrogenase 1 (O16027; by sequence model)
- Glossina morsitans morsitans (Savannah tsetse fly): Gapdh, Glyceraldehyde-3-phosphate dehydrogenase (Q4U3L0; by sequence model)
- Gracilaria gracilis (Red alga): GAPC, Glyceraldehyde-3-phosphate dehydrogenase, cytosolic (P54270; by sequence model)
- Guillardia theta (Cryptophyte) (Cryptomonas phi): GAPC1, Glyceraldehyde-3-phosphate dehydrogenase, chloroplastic (O09452)
- Haemophilus influenzae (strain ATCC 51907 / DSM 11121 / KW20 / Rd): gapA, Glyceraldehyde-3-phosphate dehydrogenase (P44304; by similarity)
- Haloarcula marismortui (strain ATCC 43049 / DSM 3752 / JCM 8966 / VKM B-1809) (Halobacterium marismortui): gap, Glyceraldehyde-3-phosphate dehydrogenase (Q5V061; by sequence model)
- Haloarcula vallismortis (Halobacterium vallismortis): gap, Glyceraldehyde-3-phosphate dehydrogenase (Q48335)
- Halobacterium salinarum (strain ATCC 29341 / DSM 671 / R1): gap, Glyceraldehyde-3-phosphate dehydrogenase (B0R2M2; by sequence model)
- Halobacterium salinarum (strain ATCC 700922 / JCM 11081 / NRC-1) (Halobacterium halobium): gap, Glyceraldehyde-3-phosphate dehydrogenase (Q9HSS7; by sequence model)
- Helicobacter pylori (strain ATCC 700392 / 26695) (Campylobacter pylori): gapA, Glyceraldehyde-3-phosphate dehydrogenase (P55971; by similarity)
- Helicobacter pylori (strain J99 / ATCC 700824) (Campylobacter pylori J99): gapA, Glyceraldehyde-3-phosphate dehydrogenase (Q9ZKT0; by similarity)
- Heyndrickxia coagulans (Weizmannia coagulans): gap, Glyceraldehyde-3-phosphate dehydrogenase (P15115; by similarity)
- Homarus americanus (American lobster): Glyceraldehyde-3-phosphate dehydrogenase (P00357; by sequence model)
- Hordeum vulgare (Barley): GAPC, Glyceraldehyde-3-phosphate dehydrogenase 2, cytosolic (P08477; by sequence model); GAPC, Glyceraldehyde-3-phosphate dehydrogenase 1, cytosolic (P26517; by sequence model)
- Hyperthermus butylicus (strain DSM 5456 / JCM 9403 / PLM1-5): gap, Glyceraldehyde-3-phosphate dehydrogenase (A2BLC6; by sequence model)
- Jaculus orientalis (Greater Egyptian jerboa): Glyceraldehyde-3-phosphate dehydrogenase, muscle (P80534; physiological direction left-to-right and right-to-left; by sequence model)
- Kitasatospora aureofaciens (Streptomyces aureofaciens): gap, Glyceraldehyde-3-phosphate dehydrogenase (Q59800; by similarity)
- Klebsiella aerogenes (Enterobacter aerogenes): gap, Glyceraldehyde-3-phosphate dehydrogenase (P24163; by similarity)
- Klebsiella pneumoniae: gap, Glyceraldehyde-3-phosphate dehydrogenase (P24164; by similarity)
- Kluyveromyces lactis (strain ATCC 8585 / CBS 2359 / DSM 70799 / NBRC 1267 / NRRL Y-1140 / WM37) (Yeast) (Candida sphaerica): GAP1, Glyceraldehyde-3-phosphate dehydrogenase 1 (P17819; by sequence model); GAP2, Glyceraldehyde-3-phosphate dehydrogenase 2 (Q6CX23; by sequence model)
- Komagataella pastoris (Yeast) (Pichia pastoris): GPD, Glyceraldehyde-3-phosphate dehydrogenase (Q92263; by sequence model)
- Lactarius deterrimus (False saffron milkcap): GPD, Glyceraldehyde-3-phosphate dehydrogenase (P55070; by sequence model)
- Lactobacillus delbrueckii subsp. bulgaricus: gap, Glyceraldehyde-3-phosphate dehydrogenase (O32755; by similarity)
- Lactococcus lactis subsp. lactis (strain IL1403) (Streptococcus lactis): gap, Glyceraldehyde-3-phosphate dehydrogenase (P52987; by similarity)
- Leishmania mexicana: GAPC, Glyceraldehyde-3-phosphate dehydrogenase, cytosolic (Q01558; by sequence model); GAPG, Glyceraldehyde-3-phosphate dehydrogenase, glycosomal (Q27890; by sequence model)
- Lentinula edodes (Shiitake mushroom) (Lentinus edodes): gpd, Glyceraldehyde-3-phosphate dehydrogenase (Q9UR38; by sequence model)
- Lentinus sajor-caju (Oyster mushroom) (Pleurotus sajor-caju): GPD, Glyceraldehyde-3-phosphate dehydrogenase (Q9UW96)
- Lyophyllum shimeji (Hon-shimeji) (Tricholoma shimeji): GPD, Glyceraldehyde-3-phosphate dehydrogenase (Q92243; by sequence model)
- Macaca fascicularis (Crab-eating macaque) (Cynomolgus monkey): GAPDHS, Glyceraldehyde-3-phosphate dehydrogenase, testis-specific (Q4R3T1; physiological direction left-to-right and right-to-left; by sequence model)
- Magnolia liliiflora (Mulan magnolia) (Yulania liliiflora): GAPC, Glyceraldehyde-3-phosphate dehydrogenase, cytosolic (P26518; by sequence model)
- Mastigamoeba balamuthi (Phreatamoeba balamuthi): GAPD, Glyceraldehyde-3-phosphate dehydrogenase (Q9N655; by sequence model)
- Meleagris gallopavo (Wild turkey): GAPDH, Glyceraldehyde-3-phosphate dehydrogenase (O57672; physiological direction left-to-right and right-to-left; by sequence model)
- Mesembryanthemum crystallinum (Common ice plant) (Cryophytum crystallinum): GAPC, Glyceraldehyde-3-phosphate dehydrogenase, cytosolic (P17878; by sequence model)
- Mesocricetus auratus (Golden hamster): GAPDH, Glyceraldehyde-3-phosphate dehydrogenase (P51640; physiological direction left-to-right and right-to-left; by sequence model); GAPDHS, Glyceraldehyde-3-phosphate dehydrogenase, testis-specific (P86211; physiological direction left-to-right and right-to-left; by sequence model)
- Metallosphaera sedula (strain ATCC 51363 / DSM 5348 / JCM 9185 / NBRC 15509 / TH2): gap, Glyceraldehyde-3-phosphate dehydrogenase (A4YHA5; by sequence model)
- Methanobacterium bryantii: gap, Glyceraldehyde-3-phosphate dehydrogenase (P19314)
